Text mining of the figure suggests these Homo sapiens genes: PTEN, BDNF, PDCD4, DDIT4, TSC1, TSC2, RHEB, CAB39
Text mining of the figure suggests these Mus musculus genes: Pten, Bdnf, Pdcd4, Ddit4, Tsc1, Tsc2, Rheb, Cab39

Caption: Many oncogenic miRNAs are overexpressed in human cancers that promote the development and/or progression of tumors by stimulating mTOR signaling through down-regulation of negative regulators of mTOR.
Paper: Emerging Role of MicroRNAs in mTOR Signaling. Yanjie Zhang, et al. Cell Mol Life Sci. ;74(14):2613-2625. PMC5482757, F3
Pathway figure: Emerging Role of MicroRNAs in mTOR Signaling
